# 1D-1-Guanidino-3-amino-1,3-dideoxy-scyllo-inositol 4-phosphate
KEGG compound C04812

[Properties]
  Formula: C7H17N4O7P
  Exact mass: 300.0835
  Mol weight: 300.2062

[Cross-references]
  PubChem: 7374
  ChEBI: 27695
  NIKKAJI: J2.754.650A
